ACTA2-AS1 (Homo sapiens): relations recorded in Comparative Toxicogenomics Database

ACTA2-AS1 is affected by aristolochic acid A [PMID 33212167]; propanal [PMID 26079696].